Citrate cycle in Lactococcus lactis
Subsystem of Koduru2022 - Lactococcus lactis subsp. lactis IL1403 (BioModels MODEL2210190010), a genome-scale metabolic model of Lactococcus lactis. It holds 6 reactions and 10 genes.

- FAD + Succinate <-> FADH2 + Fumarate in the cytoplasm. succinate dehydrogenase (EC 1.3.99.1), encoded by COBRAProtein495 [L171116].
- Citrate <-> Isocitrate in the cytoplasm. aconitase (EC 4.2.1.3), encoded by COBRAProtein28 [L68478].
- Isocitrate + NADP+ <-> 2_Oxoglutarate + CO2 + Nicotinamide adenine dinucleotide phosphate reduced in the cytoplasm. isocitrate dehydrogenase NADP (EC 1.1.1.42), encoded by COBRAProtein308 [L71075].
- 2_Oxoglutarate + Coenzyme_A + NAD+ <-> CO2 + Nicotinamide adenine dinucleotide reduced + Succinyl_CoA in the cytoplasm. 2-Oxoglutarate dehydrogenase complex (EC 1.8.1.4), encoded by COBRAProtein386 [L0036].
- Acetyl_CoA + H2O + Oxaloacetate -> Citrate + Coenzyme_A + H in the cytoplasm. citrate synthase (EC 2.3.3.1), encoded by COBRAProtein145 [L67186].
- Citrate -> Acetate + Oxaloacetate in the cytoplasm. Citrate lyase (EC 4.1.3.6), encoded by COBRAProtein623 [L0038] and COBRAProtein624 [L0039] and COBRAProtein625 [L0040] and COBRAProtein626 [L0041] and COBRAProtein627 [L0042a].

Genes: COBRAProtein28, COBRAProtein145, COBRAProtein308, COBRAProtein495, COBRAProtein386, COBRAProtein623, COBRAProtein624, COBRAProtein625, COBRAProtein626, COBRAProtein627